Pathway figure: Transcriptomic Insights into Salt Stress Response in Two Pepper Species: The Role of MAPK and Plant Hormone Signaling Pathways
Paper: Transcriptomic Insights into Salt Stress Response in Two Pepper Species: The Role of MAPK and Plant Hormone Signaling Pathways. Muhammad Aamir Farooq, et al. Int J Mol Sci. 2024 Sep;25(17). PMC11394676, F8
Automatic matches of the figure's words to Homo sapiens gene names (unchecked): SFRP4, ELF3, EBF1, EBF2, ZFP36L1, ETF1, TFAP2C, ZFP36L2

Caption: In the Plant hormone signal transduction pathway; upregulated genes are represented in dark red, while the downregulated genes are expressed in dark green
